Organism: Homo sapiens
Source: CORUM
Cell line: in vitro
Purification: two hybrid
Reference: PMID 10866662

Subunits (2):
- NCOA6 (nuclear receptor coactivator 6): Nuclear receptor coactivator 6
- THRA (thyroid hormone receptor alpha): Thyroid hormone receptor alpha

Complex: NCOA6-THRA complex
Formation of the NCOA6-THRA complex is greatly enhanced by its cognate ligand T3.
Synonyms: NRC-THRA complex
Functions: nucleus; positive regulation of DNA-templated transcription; response to thyroid hormone
Drugs: Using CAT reporter gene experiments in HeLa cells, it was shown that liothyronine (T3) increases the activity of the NCOA6-THRA complex (PMID: 10866662).
